Gelatin sponge, absorbable
KEGG drug D06429
Also called: Gelfoam (TN)

## Efficacy
* Hemostatic (local)

## Classification
* Anatomical Therapeutic Chemical (ATC) classification > B BLOOD AND BLOOD FORMING ORGANS > B02 ANTIHEMORRHAGICS > B02B VITAMIN K AND OTHER HEMOSTATICS > B02BC Local hemostatics > B02BC01 Absorbable gelatin sponge
* Anatomical Therapeutic Chemical (ATC) classification > B BLOOD AND BLOOD FORMING ORGANS > B05 BLOOD SUBSTITUTES AND PERFUSION SOLUTIONS > B05A BLOOD AND RELATED PRODUCTS > B05AA Blood substitutes and plasma protein fractions > B05AA06 Gelatin agents

## Comment
* ATC code: B02BC01 B05AA06
* Chemical structure group: DG00181
* Product (DG00181): D00115<JP>

## Cross-references
* CAS: 9000-70-8
* PubChem: 47208085
* NIKKAJI: J203.765C
